Pentose interconversions in Phaeodactylum tricornutum CCAP 1055/1
Subsystem of iLB1027_lipid, a genome-scale metabolic model of Phaeodactylum tricornutum CCAP 1055/1. It holds 3 reactions and 3 genes.

1. Ribulokinase/ribulose-5-phosphate 3-epimerase (Xylulose-5P forming)
   ATP + D-Ribulose → ADP + H+ + D-Xylulose 5-phosphate  (chloroplast)
   Genes: Phatr3_EG02325

2. Xylose isomerase, EC 5.3.1.5
   D-Xylose ⇌ D-Xylulose  (cytosol)
   Genes: PHATRDRAFT_30786
   Rhea 22818, 22816; KEGG R01432; MetaNetX MNXR105253

3. Xylulokinase, EC 2.7.1.17
   ATP + D-Xylulose → ADP + H+ + D-Xylulose 5-phosphate  (cytosol)
   Genes: PHATRDRAFT_42527
   Rhea 10966, 10965; KEGG R01639; MetaNetX MNXR105255

Genes: Phatr3_EG02325, PHATRDRAFT_42527, PHATRDRAFT_30786